L-homocysteine biosynthesis in Halobacterium salinarum (strain ATCC 29341 / DSM 671 / R1)

Class: Amino-acid biosynthesis

Sub-pathway: L-homocysteine from S-adenosyl-L-homocysteine
Step 1 of 1: Adenosylhomocysteinase, gene ahcY (OE_4159F), UniProt B0R7F2, EC 3.13.2.1
  S-adenosyl-L-homocysteine + H2O = L-homocysteine + adenosine [RHEA:21708]
  Cofactors: NAD(+)
  Location: Cytoplasm
  Evidence for the pathway: by sequence model
